Caption: Graphical abstract of factors participated in moxibustion regulation of IM.
Paper: Moxibustion attenuates inflammation in intestinal mucosal by regulating RAGE-mediated TLR4-NF-κBp65 signaling pathway in vivo and in vitro. Bingrong Li, et al. Am J Transl Res. 2022;14(6):4278-4294. PMC9274590, F7
Pathway figure: Moxibustion attenuates inflammation in intestinal mucosal by regulating RAGE-mediated TLR4-NFKBp65 signaling pathway in vivo and in vitro
